Reaction: (9Z)-nonadec-9-ene + CO2 = 4-nonyl-3-octyl-oxetan-2-one
Mass and charge balanced.

The same reaction in each source database:
- MetaCyc: 4-nonyl-3-octyl-oxetan-2-one => (9Z)-nonadec-9-ene + CO2
- ModelSEED: 4-nonyl-3-octyl-oxetan-2-one = CO2 + (9Z)-nonadec-9-ene

Names: cis-3-alkyl-4-alkyloxetan-2-one decarboxylase
EC numbers: 4.1.1.114 (cis-3-alkyl-4-alkyloxetan-2-one decarboxylase)
Source identifiers: MetaCyc RXN-18576, ModelSEED rxn44598
MetaNetX MNXR185815
